sintGEM: Terpenoid backbone biosynthesis
Organism: Sungouiella intermedia
35 reactions and 13 genes.

1. acetyl-CoA C-acetyltransferase, EC 2.3.1.9
   2 acetyl-CoA <-> acetoacetyl-CoA + CoA  (cytoplasm)
   Genes: YPL028W

2. hydroxymethylglutaryl CoA synthase, EC 2.3.3.10
   acetoacetyl-CoA + acetyl-CoA + H2O -> 3-hydroxy-3-methylglutaryl-CoA + CoA + H+  (cytoplasm)
   Genes: YML126C

3. hydroxymethylglutaryl CoA reductase, EC 1.1.1.34
   3-hydroxy-3-methylglutaryl-CoA + 2 H+ + 2 NADPH -> (R)-mevalonate + CoA + 2 NADP(+)  (cytoplasm)
   Genes: YML075C

4. mevalonate kinase (atp), EC 2.7.1.36
   (R)-mevalonate + ATP -> (R)-5-phosphomevalonic acid + ADP + H+  (cytoplasm)
   Genes: YMR208W

5. phosphomevalonate kinase, EC 2.7.4.2
   (R)-5-phosphomevalonic acid + ATP -> (R)-5-diphosphomevalonic acid + ADP  (cytoplasm)
   Genes: YMR220W

6. mevalonate pyrophoshate decarboxylase, EC 4.1.1.33
   (R)-5-diphosphomevalonic acid + ATP -> ADP + CO2 + isopentenyl diphosphate + phosphate  (cytoplasm)
   Genes: YNR043W

7. dimethylallyltranstransferase, EC 2.5.1.1, 2.5.1.10
   isopentenyl diphosphate + prenyl diphosphate(3-) -> diphosphate + geranyl diphosphate  (cytoplasm)
   Genes: YJL167W

8. geranyltranstransferase, EC 2.5.1.1, 2.5.1.10
   geranyl diphosphate + isopentenyl diphosphate -> farnesyl diphosphate + diphosphate  (cytoplasm)
   Genes: YJL167W

9. farnesyltranstransferase, EC 2.5.1.-, 2.5.1.1, 2.5.1.10, 2.5.1.29
   farnesyl diphosphate + isopentenyl diphosphate -> geranylgeranyl diphosphate + diphosphate  (cytoplasm)
   Genes: YPL069C
   Evidence: PMID 7665600

10. mevalonate kinase (ctp), EC 2.7.1.36
   (R)-mevalonate + CTP -> (R)-5-phosphomevalonic acid + CDP + H+  (cytoplasm)
   Genes: YMR208W

11. mevalonate kinase (gtp), EC 2.7.1.36
   (R)-mevalonate + GTP -> (R)-5-phosphomevalonic acid + GDP + H+  (cytoplasm)
   Genes: YMR208W

12. mevalonate kinase (UTP), EC 2.7.1.36
   (R)-mevalonate + UTP -> (R)-5-phosphomevalonic acid + H+ + UDP  (cytoplasm)
   Genes: YMR208W

13. acetyl-CoA C-acetyltransferase, EC 2.3.1.9
   2 acetyl-CoA <-> acetoacetyl-CoA + CoA  (mitochondrion)
   Genes: YPL028W

14. hydroxymethylglutaryl CoA synthase, EC 2.3.3.10
   acetoacetyl-CoA + acetyl-CoA + H2O -> 3-hydroxy-3-methylglutaryl-CoA + CoA + H+  (mitochondrion)
   Genes: YML126C

15. CAAX farnesyltransferase, EC 2.5.1.58
   4-hydroxybenzoate + nonaprenyl diphosphate <-> diphosphate + 2 H+ + nonaprenyl 4-hydroxybenzoate  (cytoplasm)
   Genes: YDL090C and YKL019W
   Evidence: PMID 1763050

16. cis-prenyltransferase step 01, EC 2.5.1.87
   farnesyl diphosphate + isopentenyl diphosphate -> diphosphate + geranylgeranyl diphosphate  (lipid particle)
   Genes: YBR002C or YMR101C
   Evidence: PMID 12702274

17. cis-prenyltransferase step 02, EC 2.5.1.87
   geranylgeranyl diphosphate + isopentenyl diphosphate -> diphosphate + pentaprenyl diphosphate  (lipid particle)
   Genes: YBR002C or YMR101C
   Evidence: PMID 12702274

18. cis-prenyltransferase step 03, EC 2.5.1.87
   isopentenyl diphosphate + pentaprenyl diphosphate -> diphosphate + hexaprenyl diphosphate  (lipid particle)
   Genes: YBR002C or YMR101C
   Evidence: PMID 12702274

19. cis-prenyltransferase step 04, EC 2.5.1.87
   hexaprenyl diphosphate + isopentenyl diphosphate -> diphosphate + heptaprenyl diphosphate  (lipid particle)
   Genes: YBR002C or YMR101C
   Evidence: PMID 12702274

20. cis-prenyltransferase step 05, EC 2.5.1.87
   heptaprenyl diphosphate + isopentenyl diphosphate -> diphosphate + octaprenyl diphosphate  (lipid particle)
   Genes: YBR002C or YMR101C
   Evidence: PMID 12702274

21. cis-prenyltransferase step 06, EC 2.5.1.87
   isopentenyl diphosphate + octaprenyl diphosphate -> diphosphate + nonaprenyl diphosphate  (lipid particle)
   Genes: YBR002C or YMR101C
   Evidence: PMID 12702274

22. cis-prenyltransferase step 07, EC 2.5.1.87
   isopentenyl diphosphate + nonaprenyl diphosphate -> decaprenyl diphosphate + diphosphate  (lipid particle)
   Genes: YBR002C or YMR101C
   Evidence: PMID 12702274

23. cis-prenyltransferase step 08, EC 2.5.1.87
   decaprenyl diphosphate + isopentenyl diphosphate -> diphosphate + undecaprenyl diphosphate  (lipid particle)
   Genes: YBR002C or YMR101C
   Evidence: PMID 12702274

24. cis-prenyltransferase step 09, EC 2.5.1.87
   isopentenyl diphosphate + undecaprenyl diphosphate -> diphosphate + dodecaprenyl diphosphate  (lipid particle)
   Genes: YBR002C or YMR101C
   Evidence: PMID 12702274

25. cis-prenyltransferase step 10, EC 2.5.1.87
   dodecaprenyl diphosphate + isopentenyl diphosphate -> diphosphate + tridecaprenyl diphosphate  (lipid particle)
   Genes: YBR002C or YMR101C
   Evidence: PMID 12702274

26. cis-prenyltransferase step 11, EC 2.5.1.87
   isopentenyl diphosphate + tridecaprenyl diphosphate -> diphosphate + tetradecaprenyl diphosphate  (lipid particle)
   Genes: YBR002C or YMR101C
   Evidence: PMID 12702274

27. cis-prenyltransferase step 12, EC 2.5.1.87
   isopentenyl diphosphate + tetradecaprenyl diphosphate -> diphosphate + pentadecaprenyl diphosphate  (lipid particle)
   Genes: YBR002C or YMR101C
   Evidence: PMID 12702274

28. cis-prenyltransferase step 13, EC 2.5.1.87
   isopentenyl diphosphate + pentadecaprenyl diphosphate -> diphosphate + hexadecaprenyl diphosphate  (lipid particle)
   Genes: YBR002C or YMR101C
   Evidence: PMID 12702274

29. cis-prenyltransferase step 14, EC 2.5.1.87
   hexadecaprenyl diphosphate + isopentenyl diphosphate <-> diphosphate + heptadecaprenyl diphosphate  (lipid particle)
   Genes: YBR002C or YMR101C
   Evidence: PMID 12702274

30. cis-prenyltransferase step 15, EC 2.5.1.87
   heptadecaprenyl diphosphate + isopentenyl diphosphate <-> diphosphate + octadecaprenyl diphosphate  (lipid particle)
   Genes: YBR002C or YMR101C
   Evidence: PMID 12702274

31. cis-prenyltransferase step 16, EC 2.5.1.87
   isopentenyl diphosphate + octadecaprenyl diphosphate -> diphosphate + nonadecaprenyl diphosphate  (lipid particle)
   Genes: YBR002C or YMR101C
   Evidence: PMID 12702274

32. cis-prenyltransferase step 17, EC 2.5.1.87
   isopentenyl diphosphate + nonadecaprenyl diphosphate -> diphosphate + icosaprenyl diphosphate  (lipid particle)
   Genes: YBR002C or YMR101C
   Evidence: PMID 12702274

33. cis-prenyltransferase step 18, EC 2.5.1.87
   icosaprenyl diphosphate + isopentenyl diphosphate -> diphosphate + henicosaprenyl diphosphate  (lipid particle)
   Genes: YBR002C or YMR101C
   Evidence: PMID 12702274

34. cis-prenyltransferase step 19, EC 2.5.1.87
   henicosaprenyl diphosphate + isopentenyl diphosphate -> diphosphate + docosaprenyl diphosphate  (lipid particle)
   Genes: YBR002C or YMR101C
   Evidence: PMID 12702274

35. trans-pentaprenyltranstransferase, EC 2.5.1.-
   isopentenyl diphosphate + pentaprenyl diphosphate -> diphosphate + hexaprenyl diphosphate  (mitochondrion)
   Genes: YBR003W
   Evidence: PMID 2198286